Relations of Homo sapiens MAGEA10 in Comparative Toxicogenomics Database, through Pathway Commons
Pathway Commons computed the links between genes from records about chemicals. Many just mean that two genes share a chemical or a treatment in the cited papers.

MAGEA10 is affected by 2,2',4,4'-Tetrabromodiphenyl ether [PMID 31675489]; 2,4,6-tribromophenol [PMID 31675489]; 2,4-dibromophenyl 2,4,6-tribromophenyl ether [PMID 31675489]; 3,3',5,5'-tetrabromobisphenol A [PMID 31675489]; 5-aza-2'-deoxycytidine [PMID 18791715, 21856257]; CGP 52608 [PMID 28238834]; FR900359 [PMID 37730182]; benzo[a]pyrene [PMID 22316170]; bisphenol A [PMID 31675489]; decabromodiphenyl ether [PMID 31675489]; gemcitabine [PMID 17039268]; silicon dioxide [PMID 23806026]; valproic acid [PMID 29154799].
MAGEA10 is in a complex with RORA.